Possible Homo sapiens genes, matched automatically to the figure's text: TEAD1, NFS1, YY1, SLC7A11, SLC3A2, GPX4

Caption: NFS1-Hippo, p53, and STAT signaling axes regulate the ferroptosis mechanism mediated by the System Xc−- glutathione (GSH) -glutathione peroxidase 4 (GPX4) pathway. (① System Xc−-GSH-GPX4 antioxidant defense: System Xc− comprises SLC7A11 and SLC3A2, which maintain intracellular GSH synthesis by promoting extracellular Cys uptake and Glu efflux. As a key substrate for GPX4, GSH participates in lipid peroxide clearance, thereby inhibiting ferroptosis. ② Upstream regulation and signaling network of NFS1: Activation of the Hippo pathway promotes YAP-YY1 binding, weakening YAP/TEAD1 complex formation and downregulating NFS1 expression. NFS1 deficiency induces mitochondrial oxidative stress and Fe-S cluster imbalance, activates STAT signaling and inflammatory factor secretion like IL-6 and IFN-γ, and upregulates p53. Activated p53 then inhibits SLC7A11 transcription, thereby impairing Xc−-mediated Cys uptake, which reduces GSH levels and GPX4 activity, and promotes lipid peroxidation
Paper: NFS1 Plays a Critical Role in Regulating Ferroptosis Homeostasis. Siying Sun, et al. Biomolecules. 2026 Jan;16(1). PMC12839410, F3
Pathway figure: NFS1-Hippo, p53, and STAT signaling axes regulate the ferroptosis mechanism mediated by the System Xc−- glutathione (GSH) -glutathione peroxidase 4 (GPX4) pathway
